MNXR204491: reaction in the MetaNetX namespace

Reaction: cerivastatin-M23 [side 1] + H(+) [side 2] + ADP [side 2] + phosphate [side 2] = cerivastatin-M23 [side 2] + ATP [side 2] + H2O [side 2]
Mass and charge balanced. Transport between compartments.
Compounds:
- cerivastatin-M23 (MNXM1582204; vmhM:crvsm23), C25H31FNNaO6, charge 0, SMILES COCC1=C(C(C)CO)N=C(C(C)C)C(C=CC(O)CC(O)C(=O)[O-])=C1C1=CC=C(F)C=C1.[Na+]
- H(+) (MNXM1; mnx:PROTON), H, charge 1, SMILES [H+]
- ADP (MNXM40333; chebi:456216), C10H12N5O10P2, charge -3, SMILES NC1=NC=NC2=C1N=CN2[C@@H]1O[C@H](COP(=O)([O-])OP(=O)([O-])[O-])[C@@H](O)[C@H]1O
- phosphate (MNXM9; chebi:43474), HO4P, charge -2, SMILES [H]OP(=O)([O-])[O-]
- ATP (MNXM3; chebi:30616), C10H12N5O13P3, charge -4, SMILES NC1=NC=NC2=C1N=CN2[C@@H]1O[C@H](COP(=O)([O-])OP(=O)([O-])OP(=O)([O-])[O-])[C@@H](O)[C@H]1O
- H2O (WATER; mnx:WATER), H2O, charge 0, SMILES [H]O[H]

The same reaction in each source database:
- VMH CRVSM23teb: Water [cytosol] + ATP [cytosol] + cerivastatin-M23 [cytosol] => h [cytosol] + ADP [cytosol] + hydrogenphosphate [cytosol] + cerivastatin-M23 [extracellular]
